# Hyoscyamine hydrobromide (USP)
KEGG drug D04479

Properties
* Formula: C17H23NO3. HBr
* Exact mass: 369.0940
* Mol weight: 370.28

Efficacy
* Antispasmodic, Muscarinic acetylcholine receptor antagonist

Pathways of the targets
* Calcium signaling pathway (hsa04020)
* Neuroactive ligand-receptor interaction (hsa04080)
* Cholinergic synapse (hsa04725)
* Salivary secretion (hsa04970)
* Gastric acid secretion (hsa04971)

Interactions
* Drug interaction

Class
* Neuropsychiatric agent
* DG01491  Muscarinic cholinergic receptor antagonist

Classification
* Anatomical Therapeutic Chemical (ATC) classification > A ALIMENTARY TRACT AND METABOLISM > A03 DRUGS FOR FUNCTIONAL GASTROINTESTINAL DISORDERS > A03B BELLADONNA AND DERIVATIVES, PLAIN > A03BA Belladonna alkaloids, tertiary amines > A03BA03 Hyoscyamine
* Drug groups > Neuropsychiatric agent > DG01491  Muscarinic cholinergic receptor antagonist > DG00053  Hyoscyamine
* Target-based classification of drugs > G Protein-coupled receptors > Rhodopsin family > Acetylcholine (muscarinic) > CHRM

Comment
* Tropane derivative
* ATC code: A03BA03
* Chemical structure group: DG00053

Cross-references
* CAS: 306-03-6
* PubChem: 47206331
* LigandBox: D04479
* J-GLOBAL: J244.809B
